Organism: Actinobacillus pleuropneumoniae serotype 7 (strain AP76)

Sub-pathway: D-ribose 5-phosphate from beta-D-ribopyranose
Step 1 of 2: D-ribose pyranase, gene rbsD (APP7_1729), UniProt B3H2R4, EC 5.4.99.62
  beta-D-ribopyranose = beta-D-ribofuranose [RHEA:25432]
  Location: Cytoplasm
  Function: Catalyzes the interconversion of beta-pyran and beta-furan forms of D-ribose.
  Evidence for the pathway: by sequence model

Pathway: D-ribose degradation (carbohydrate metabolism) in Actinobacillus pleuropneumoniae serotype 7 (strain AP76).
